Pathway figure: A kinase cascade regulating pIgR transcytosis
Paper: A kinase cascade leading to Rab11-FIP5 controls transcytosis of the polymeric immunoglobulin receptor. Tao Su, et al. Nat Cell Biol. ;12(12):1143-1153. PMC3072784, F8
Automatic matches of the figure's words to Homo sapiens gene names (unchecked): PIGA, PIGR, RAB11A, EGFR
Automatic matches of the figure's words to Mus musculus gene names (unchecked): Piga, Pigr, Rab11a, 106821731, Egfr

Caption: A kinase cascade regulating pIgR transcytosis. (a) A Yes–EGFR–ERK–FIP5 signalling cascade controls pIgA–pIgR transcytosis in epithelial cells. pIgA stimulates pIgR activation, which associates with Yes, and directs phosphorylation of EGFR. Active phosphorylated EGFR, presumably through Ras/Raf, activates MEK/ERK, which in turn phosphorylates FIP5 on Ser 188 (pFIP5). FIP5, phosphorylated on Ser 188, functions with Rab11a to regulate transcytosis of pIgA–pIgR complexes. (b) FIP5 phosphorylation controls polarized distribution of Rab11a and pIgA transcytosis. A schematic representation of how pIgR–Yes–EGFR complexes are internalized and passaged through basolateral early endosomes (BEEs) to sub-apical endosomes, presumably the common recycling endosome (CREs). pIgA causes the disruption of the pIgR–Yes–EGFR complex in endosomes. The EGFR–MEK/ERK cassette phosphorylates FIP5 on Ser 188 (pS188), which controls re-distribution of Rab11a/FIP5 vesicles from the periphery to the centre of the apical region of cells. This may represent the transition from the CRE to the apical recycling endosome (ARE). From here EGFR may be recycled to the basolateral plasma membrane. pIgA–pIgR complexes are delivered to the ARE, from where they are delivered to the apical plasma membrane. Thus the EGFR–MEK/ERK cassette represents an unappreciated regulator of transport through the transcytotic pathway. TJ; tight junctions.
